Causal activity model. Organism: Rattus norvegicus.

1. glycine N-methyltransferase activity, enabled by Gnmt [PMID 18501206]
   glycine + S-adenosyl-L-methionine => sarcosine + S-adenosyl-L-homocysteine [PMID 18501206]
   part of: obsolete sarcosine biosynthetic process [PMID 18501206]
2. adenosylhomocysteinase activity, enabled by Ahcy [PMID 11927587]
   S-adenosyl-L-homocysteine => L-homocysteine + adenosine [PMID 11927587]
3. betaine-homocysteine S-methyltransferase activity, enabled by Bhmt [PMID 12487625]
   L-homocysteine + glycine betaine => L-methionine + N,N-dimethylglycine [PMID 12487625]
   part of: L-methionine salvage [PMID 12487625]
4. dimethylglycine dehydrogenase activity, enabled by Dmgdh [PMID 6159630]
   N,N-dimethylglycine => sarcosine [PMID 6159630]
   occurs in: mitochondrial matrix [PMID 18423846]
   part of: obsolete sarcosine biosynthetic process [PMID 6159630]
5. sarcosine dehydrogenase activity, enabled by Sardh [PMID 2417560]
   sarcosine => glycine [PMID 2417560]
   occurs in: mitochondrial matrix [PMID 9839943]
   part of: obsolete sarcosine catabolic process [PMID 2417560]

Gene products: Ahcy, Bhmt, Dmgdh, Gnmt, Sardh

Model: sarcosine biosynthesis (Rat)